Organism: Escherichia coli K-12 MG1655
General function: Involved in electron carrier activity
Specific function: Participates in various redox reactions through the reversible oxidation of its active center dithiol to a disulfide and catalyzes dithiol-disulfide exchange reactions

Reactions:
ADP + Reduced Thioredoxin => dADP + Water + Oxidized Thioredoxin
Guanosine diphosphate + Reduced Thioredoxin => dGDP + Water + Oxidized Thioredoxin
CDP + Reduced Thioredoxin => dCDP + Water + Oxidized Thioredoxin
Reduced Thioredoxin + Uridine 5'-diphosphate => dUDP + Water + Oxidized Thioredoxin
Methionine sulfoxide + Reduced Thioredoxin => Water + L-Methionine + Oxidized Thioredoxin
Hydrogen peroxide + Reduced Thioredoxin => 2 Water + Oxidized Thioredoxin
Phosphoadenosine phosphosulfate + Reduced Thioredoxin => 2 Hydrogen ion + Adenosine 3',5'-diphosphate + Sulfite + Oxidized Thioredoxin
Hydrogen ion + NADPH + Oxidized Thioredoxin => NADP + Reduced Thioredoxin
fused thiol:disulfide interchange protein (oxidized) + Reduced Thioredoxin => fused thiol:disulfide interchange protein (reduced) + Oxidized Thioredoxin

Metabolites:
Adenosine 3',5'-diphosphate; ADP; CDP; dADP; dCDP; dGDP; dUDP; Guanosine diphosphate; Hydrogen ion; Hydrogen peroxide; L-Methionine; Methionine sulfoxide; NADP; NADPH; Phosphoadenosine phosphosulfate; Selenodiglutathione; Sulfite; Uridine 5'-diphosphate; Water

Gene Ontology:
Function: catalytic activity; disulfide oxidoreductase activity; electron carrier activity; oxidoreductase activity; oxidoreductase activity, acting on a sulfur group of donors; protein disulfide oxidoreductase activity
Process: cell redox homeostasis; cellular homeostasis; cellular process; glycerol ether metabolic process; metabolic process; organic ether metabolic process; small molecule metabolic process

References:
PMID 9278503, PMID 1379743, PMID 2193685, PMID 16738553, PMID 4883076, PMID 1094461, PMID 6098320, PMID 7812718, PMID 2181145, PMID 10947986, PMID 3891733, PMID 8098620, PMID 10489448, PMID 4616096, PMID 6099324, PMID 18723842

Protein: Thioredoxin-1 (trxA, b3781, UniProt P0AA25); also called Trx-1